Pathway: 7,8-dihydroneopterin triphosphate biosynthesis
Organism: Finegoldia magna (strain ATCC 29328 / DSM 20472 / WAL 2508) (Peptostreptococcus magnus)

Class: Cofactor biosynthesis

Sub-pathway: 7,8-dihydroneopterin triphosphate from GTP
Step 1 of 1: GTP cyclohydrolase 1, gene folE (FMG_0883), UniProt B0S1R1, EC 3.5.4.16
  GTP + H2O = 7,8-dihydroneopterin 3'-triphosphate + formate + H(+) [RHEA:17473]
  Evidence for the pathway: by sequence model
